Meristem, leaf
Fragaria vesca, GreenCells

Tissue: leaf

Markers from single-cell data (mRNA) (1305):
- LOC101307854
- LOC101299560
- LOC105353440
- LOC101294943 (uncharacterized LOC101294943)
- LOC105352727
- LOC101308262
- LOC101295231
- LOC101306903
- LOC101298633
- LOC101309120
- LOC101314176
- LOC101307669
- LOC101293333
- LOC101296778 (uncharacterized LOC101296778)
- LOC105349347
- LOC101299138 (sucrose synthase 7)
- LOC101296044
- LOC101311545
- LOC105351296
- LOC101294223 (uncharacterized LOC101294223)
- LOC101303890
- LOC101290938
- LOC101305146
- LOC105350250
- LOC101296788
- LOC101302051
- LOC101298888 (probable transmembrane ascorbate ferrireductase 3)
- LOC105353134
- LOC101304494 (ras-related protein RABC2a)
- LOC101298722
- LOC101298985
- LOC101295598
- LOC101307189
- LOC101309859
- LOC105350251
- LOC101302365
- LOC101311430
- LOC101314399
- LOC101303595
- LOC101306484
- LOC101298842
- LOC105351175
- LOC105352822
- LOC101291192
- LOC101292410
- LOC101301969
- LOC105352410
- LOC101310179
- LOC101291557
- LOC101306017
- LOC101294335
- LOC101304300
- LOC101291950
- LOC105352382
- LOC101296639 (PLASMODESMATA CALLOSE-BINDING PROTEIN 5-like)
- LOC101301102
- LOC101300542
- LOC101314016
- LOC105351671
- LOC101306900
- LOC101291678
- LOC101310381
- LOC105350249
- LOC101311946
- LOC101312774
- LOC101305943
- LOC101298807
- LOC101314246
- LOC101297901
- LOC105350195
- LOC101307653
- LOC101305697
- LOC101301140
- LOC101291134
- LOC101301735 (probable pectate lyase 20)
- LOC101292927
- LOC101291817
- LOC101310583
- LOC105352854
- LOC101290743
- LOC101293113
- LOC101291570
- LOC101298686
- LOC101298143
- LOC101297935
- LOC101295983
- LOC101293608
- LOC101300124
- LOC101305103
- LOC101299803 (uncharacterized LOC101299803)
- LOC101295007
- LOC101308431
- LOC101295334
- LOC101313131
- LOC101303468
- LOC101312171 (long chain acyl-CoA synthetase 8)
- LOC101309347
- LOC101312593
- LOC101302652
- LOC101301297
- LOC105350623
- LOC101311512
- LOC101309836 (protein SPIRAL1-like 2)
- LOC101302558
- LOC101294341
- LOC101303507
- LOC101313512 (protein IQ-DOMAIN 31)
- LOC101307719
- LOC101311445
- LOC101309789
- LOC101297529
- LOC101293439
- LOC101293978
- LOC101292804
- LOC101310768 (beta-glucosidase 42)
- LOC101298911
- LOC101303836
- LOC101297975
- LOC101301740
- LOC101313545
- LOC101297244
- LOC101305532
- LOC101314646
- LOC101312202
- LOC101301349
- LOC101302752 (probable methyltransferase PMT20)
- LOC101302467
- LOC101313450
- LOC101297954
- LOC101311668
- LOC101306703
- LOC101309332
- LOC101296319
- LOC101308985
- LOC101307868
- LOC101294459
- LOC101291455
- LOC101303794 (uncharacterized LOC101303794)
- LOC101313378
- LOC101308515
- LOC101307205
- LOC101292553
- LOC101315383
- LOC101313999
- LOC101291460
- LOC101291423 (ubiquitin-conjugating enzyme E2 27)
- LOC101303475
- LOC101298838
- LOC101300288
- LOC101312792
- LOC101308106
- LOC101300250
- LOC101302257
- LOC101294090
- LOC101293519
- LOC101298116
- LOC101311617
- LOC101300986
- LOC101295292
- LOC101315337
- LOC101313749
- LOC101291485
- LOC101300663
- LOC101299722
- LOC101291759
- LOC101293906
- LOC101297998
- LOC101296856
- LOC101307658
- LOC101294736
- LOC101296710 (CMP-sialic acid transporter 5)
- LOC101294661
- LOC101304156
- LOC101311533
- LOC101291206
- LOC101301188
- LOC101306857 (uncharacterized LOC101306857)
- LOC101310898
- LOC101309132
- LOC101302554
- LOC101298195 (chorismate mutase 2)
- LOC101309316
- LOC101291066
- LOC101296022
- LOC101290742
- LOC101297430
- LOC101306444
- LOC101296512
- LOC101314868
- LOC101310534
- LOC101297085
- LOC101310187
- LOC101292464
- LOC101305465
- LOC101306268
- LOC101296867 (coatomer subunit delta)
- LOC101298827
- LOC101290735
- LOC101297634
- LOC101297152
- LOC101291964 (UDP-glucuronic acid decarboxylase 5-like)
- LOC101306423
- LOC101302433
- LOC101295075
- LOC101291105
- LOC101311393
- LOC105352165
- LOC101292774
- LOC101303004
- LOC101305795
- LOC101302339
- LOC101306985
- LOC101295815
- LOC101299611
- LOC101309516
- LOC101291412
- LOC101292837
- LOC101294892
- LOC101291263
- LOC101295808
- LOC101304529
- LOC101310585
- LOC101312029
- LOC101306373
- LOC101305591
- LOC101313947 (pre-mRNA-splicing factor syf2)
- LOC101311839
- LOC101314532
- LOC101313012 (probable aspartyl aminopeptidase)
- LOC101297708
- LOC101313911
- LOC101298506
- LOC101308075
- LOC101292523
- LOC101308100
- LOC101310197
- LOC101292723
- LOC101295838
- LOC101294146
- LOC101313806
- LOC101292230
- LOC101291812
- LOC101297275
- LOC101305981
- LOC101303286
- LOC101304055
- LOC101294190
- LOC101297852 (uncharacterized LOC101297852)
- LOC101291978 (uncharacterized protein At1g03900)
- LOC101303771
- LOC101291500
- LOC101313727
- LOC101309671
- LOC101292665
- LOC101306562
- LOC101290714
- LOC101314362
- LOC101306016
- LOC101303528
- LOC101304257
- LOC101312670
- LOC101312726
- LOC101302677
- LOC101302371
- LOC101293979
- LOC101299400
- LOC101310582
- LOC101314051
- LOC101292326
- LOC101301576
- LOC101295912 (COP9 signalosome complex subunit 2)
- LOC101308981
- LOC101301681
- LOC101315363
- LOC101296404
- LOC101304633
- LOC101296424
- LOC101298562
- LOC101307231
- LOC101295473
- LOC101302032
- LOC101311067
- LOC101297464
- LOC101313155
- LOC101306716
- LOC101291080
- LOC101313713
- LOC101301809
- LOC101297503
- LOC101308908
- LOC101300814
- LOC101306442
- LOC101305404
- LOC101302694
- LOC101296049
- LOC101313025
- LOC101297630
- LOC101307609
- LOC101305253
- LOC101291050
- LOC101293779 (remorin)
- LOC101295521
- LOC101295864
- LOC101304745
- LOC101307908
- LOC101296929 (asparagine--tRNA ligase, cytoplasmic 2)
- LOC101307941
- LOC101304255
- LOC101308034
- LOC101299318
- LOC101301588
- LOC101292234
- LOC105349800 (E3 ubiquitin-protein ligase RING1-like)
- LOC101297219
- LOC101300875
- LOC101294229
- LOC101304604 (RNA-binding protein cabeza)
- LOC101302510
- LOC101293921 (zinc finger protein ZAT5-like)
- LOC101298520
- LOC105350341
- LOC101313339
- LOC101315418
- LOC101292986
- LOC101313726
- LOC101315428
- LOC105352007 (uncharacterized LOC105352007)
- LOC101291075
- LOC101302580
- LOC105351190
- LOC101313074 (5'-3' exoribonuclease 3-like)
- LOC101291677
- LOC101310974
- LOC101292140
- LOC101308835
- LOC101295877 (floral homeotic protein PMADS 2-like)
- LOC101302582 (myb-like protein Q)
- LOC105349302
- LOC101294898
- LOC105351695
- LOC101308408
- LOC101302623
- LOC101292830
- LOC105352833
- LOC101312861
- LOC101311102 (uncharacterized LOC101311102)
- LOC101309418
- LOC101308434
- LOC101311254
- LOC101305190
- LOC105350492
- LOC101309022 (probable disease resistance protein At5g45490)
- LOC101298819
- LOC101297179
- LOC101300521
- LOC101301621
- LOC101305227
- LOC101306418
- LOC101315368
- LOC101292028
- LOC101305045
- LOC101296068
- LOC101313209
- LOC101297655 (glucan endo-1,3-beta-glucosidase 14)
- LOC101313118
- LOC101298415
- LOC101300972
- LOC101293123
- LOC105352231
- LOC105350926
- LOC101297923
- LOC101300940
- LOC101298017
- LOC105350573
- LOC101297435
- LOC101301568
- LOC101307715
- LOC101311184 (protein XRI1)
- LOC101309765
- LOC101310675
- LOC101296311
- LOC101309357
- LOC101297866 (uncharacterized LOC101297866)
- LOC101304573
- LOC101293701
- LOC101298046
- LOC101299878
- LOC101300511
- LOC101307415
- LOC101301559 (glycine-rich RNA-binding protein 1)
- LOC101299012
- LOC101294573
- LOC101306853
- LOC101291559
- LOC101313136
- LOC101301255
- LOC101311589
- LOC101314294
- LOC101294393
- LOC101304874
- LOC101304892
- LOC101292876
- LOC101314487
- LOC101311689
- LOC101296035
- LOC101298332
- LOC101297164
- LOC101305247
- LOC101301510
- LOC101303116
- LOC101306191
- LOC101306788
- LOC101304866
- LOC101305539 (ankyrin repeat-containing protein At3g12360-like)
- LOC105349342
- LOC101293619
- LOC101307034 (uncharacterized LOC101307034)
- LOC101298081
- LOC101290903
- LOC101292033
- LOC101314258
- LOC101310574
- LOC101302184 (protein NSP-INTERACTING KINASE 1)
- LOC101312951
- LOC101299544
- LOC101314608
- LOC105351467
- LOC101295775
- LOC101303491
- LOC101296735
- LOC101309585
- LOC101300363
- LOC101301168
- LOC101315186
- LOC101305596
- LOC101304115
- LOC101314186
- LOC105350255
- LOC101313676
- LOC101302258 (ubiquitin-like modifier-activating enzyme 5)
- LOC101301362
- LOC101304803
- LOC101313453
- LOC101290900
- LOC101306008 (uncharacterized LOC101306008)
- LOC101304761
- LOC101306960
- LOC101304318
- LOC101296663
- LOC101314199
- LOC101296829
- LOC101292111
- LOC101303940
- LOC101309546
- LOC101301404
- LOC101312987
- LOC101299446
- LOC101301094
- LOC105350338
- LOC101306277
- LOC101312167
- LOC101302392
- LOC101311514
- LOC101307320
- LOC101313547
- LOC101301994 (WEB family protein At2g38370)
- LOC101294167
- LOC101306300
- LOC101313997
- LOC101301024
- LOC101290769
- LOC101301695
- LOC101304206
- LOC101303196
- LOC101294763
- LOC101311909
- LOC101294721
- LOC101308617 (protein NETWORKED 4A-like)
- LOC101297778 (pectin acetylesterase 3)
- LOC101309696
- LOC101309046
- LOC101313116
- LOC101303523
- LOC101292107
- LOC101304731
- LOC101310374 (ultraviolet-B receptor UVR8)
- LOC105351301
- LOC101308157
- LOC101292308
- LOC101299313
- LOC101315255
- LOC101310772
- LOC101291849
- LOC101292929
- LOC101298422
- LOC101304808
- LOC101291968
- LOC101304170
- LOC101295255
- LOC101296309 (putative phospholipid-transporting ATPase 8)
- LOC101306668
- LOC101294733
- LOC101292899
- LOC101309432
- LOC105349795
- LOC101292150
- LOC101313173
- LOC101292722 (uncharacterized LOC101292722)
- LOC101298436
- LOC101302873
- LOC101304630
- LOC101296984
- LOC101297124 (uncharacterized LOC101297124)
- LOC101306964
- LOC101313252 (cysteine proteinase inhibitor 12)
- LOC101312651
- LOC101310801
- LOC101305597
- LOC101310948
- LOC101308987
- LOC101299178
- LOC101303086
- LOC101301407
- LOC101309873
- LOC101295271
- LOC101292194
- LOC101296342
- LOC101293615
- LOC101312423
- LOC101310413
- LOC101311762
- LOC101294018
- LOC101308614
- LOC101314060
- LOC101314659 (alpha-glucan water dikinase 1, chloroplastic)
- LOC101313668
- LOC101314151
- LOC101295209 (zinc transporter ZTP29)
- LOC101312869 (phosphatidylinositol 4-kinase gamma 3)
- LOC101301134
- LOC101307620
- LOC101310584
- LOC101302864
- LOC101299016
- LOC101311204
- LOC101308394
- LOC101313133
- LOC101312116
- LOC101299844
- LOC101315192
- LOC101306079
- LOC101302883
- LOC101311701
- LOC101301742
- LOC101314219
- LOC101297607
- LOC101310744
- LOC101303411
- LOC101300567 (MADS-box protein JOINTLESS)
- LOC101300456
- LOC101301527
- LOC101308865
- LOC101311996
- LOC101295621
- LOC101298649
- LOC101314756
- LOC101293371
- LOC101302837
- LOC101297618
- LOC101304725
- LOC101310256
- LOC101294082
- LOC101311465
- LOC101305664
- LOC101306390 (uncharacterized LOC101306390)
- LOC101305509
- LOC101298691
- LOC101295278 (uncharacterized LOC101295278)
- LOC101302115
- LOC101297589
- LOC101292255
- LOC101305787
- LOC101291527
- LOC101313802 (uncharacterized LOC101313802)
- LOC101309781
- LOC101309833
- LOC101303769
- LOC101291767
- LOC101302521
- LOC101304576
- LOC101299295
- LOC101297919
- LOC101314874
- LOC101298699
- LOC101304019 (proteasome subunit alpha type-6)
- LOC101312998 (tubulin beta chain)
- LOC101292244
- LOC101293455
- LOC101297768
- LOC101314511
- LOC101312704 (dof zinc finger protein DOF1.4)
- LOC101300642
- LOC101306988
- LOC101307268
- LOC105351234
- LOC101295518
- LOC101292939
- LOC101297136
- LOC101299257
- LOC101291267
- LOC101313193
- LOC101291583
- LOC101293711
- LOC101297024
- LOC101313505
- LOC101303114
- LOC101299378
- LOC101297966
- LOC101307109
- LOC101298919
- LOC101292812
- LOC101312185
- LOC101300959
- LOC101291171
- LOC101296680
- LOC101314144
- LOC101301791 (importin subunit alpha-4)
- LOC101314039 (CLIP-associated protein)
- LOC101305905
- LOC105351191
- LOC101300440
- LOC101291401
- LOC101303906
- LOC101312435
- LOC101308891
- LOC101307108
- LOC101291579
- LOC101313051
- LOC101303240
- LOC101291750
- LOC101313122
- LOC101291280 (uncharacterized LOC101291280)
- LOC101302800
- LOC101299519
- LOC101291322
- LOC101292062
- LOC101308867
- LOC101306236
- LOC101314236
- LOC101308766
- LOC101315181
- LOC101314757
- LOC101304513
- LOC101305575
- LOC101309002
- LOC101315446
- LOC105352425
- LOC101305652
- LOC101293633
- LOC101298060
- LOC101298141
- LOC101304096
- LOC101299436
- LOC101311360 (protein PHLOEM PROTEIN 2-LIKE A1-like)
- LOC105349297
- LOC101302614
- LOC101303005
- LOC101293862
- LOC101302362
- LOC101310690
- LOC101303999
- LOC101311056
- LOC101303996
- LOC101314817
- LOC101309768 (traB domain-containing protein)
- LOC101293408
- LOC101294628
- LOC101298628
- LOC101297270
- LOC101298067
- LOC101308888
- LOC101306848
- LOC101303313
- LOC101292677
- LOC101296399
- LOC101292633
- LOC101305443 (ubiquitin-conjugating enzyme E2 35)
- LOC101299034
- LOC101302325
- LOC101302335
- LOC101312884 (proteasome subunit beta type-3-A)
- LOC101306807
- LOC101295809
- LOC101307262
- LOC101295448
- LOC101297154
- LOC101294378
- LOC101301079
- LOC101296322
- LOC101313011
- LOC101293905
- LOC101301183
- LOC101314454 (oxidation resistance protein 1)
- LOC101311321
- LOC101310117
- LOC101292977
- LOC101307183
- LOC101311654
- LOC101292506
- LOC101308218
- LOC101307249
- LOC101298582
- LOC101315394
- LOC101306422
- LOC101295365
- LOC101303974
- LOC101292109
- LOC101315298
- LOC101301524
- LOC101296432 (phosphoglycerate mutase-like protein 4)
- LOC101294518
- LOC101295374
- LOC101299314
- LOC101310521
- LOC101299041 (uncharacterized LOC101299041)
- LOC101310350
- LOC101315212
- LOC101305438
- LOC101310273
- LOC101301331
- LOC101294279
- LOC101314578
- LOC101307535
- LOC101313744 (E3 ubiquitin-protein ligase SINAT5-like)
- LOC101308594
- LOC101315049 (protein CASP)
- LOC101291963
- LOC101299275
- LOC101297316
- LOC101305177
- LOC101296071
- LOC101306018
- LOC101291090
- LOC101293901
- LOC101313640
- LOC101311395 (uncharacterized LOC101311395)
- LOC101312909
- LOC101299952
- LOC101302418
- LOC101291802
- LOC101298960
- LOC101302454
- LOC101298090
- LOC101311836 (187-kDa microtubule-associated protein AIR9)
- LOC101311577
- LOC105349459
- LOC101299516
- LOC101296646
- LOC105349300
- LOC101294963
- LOC101311687
- LOC101303933
- LOC101308882
- LOC101300644
- LOC101308458
- LOC101305491
- LOC101304862
- LOC101292481
- LOC101295047
- LOC101304539
- LOC101309605
- LOC101299108 (shaggy-related protein kinase epsilon)
- LOC101311984
- LOC101309363
- LOC101300333
- LOC101301011 (GTP-binding protein SAR1A)
- LOC101301757 (UDP-D-apiose/UDP-D-xylose synthase 2)
- LOC101295972
- LOC101294029
- LOC101313489
- LOC105349273
- LOC101305105
- LOC101293200
- LOC101298169
- LOC101309129
- LOC101312742
- LOC101314981
- LOC101310562 (actin-depolymerizing factor 5)
- LOC101298675 (polyadenylate-binding protein-interacting protein 5)
- LOC101300739
- LOC101312049 (protein IQ-DOMAIN 31-like)
- LOC101312269
- LOC105350924
- LOC101301238
- LOC101315381
- LOC101308263
- SOC1
- LOC101314955
- LOC101308059
- LOC101291145 (protein Asterix)
- LOC101301271
- LOC101314556
- LOC101302077
- LOC101295269
- LOC101309771
- LOC101302395
- LOC101303183
- LOC101311954
- LOC101297878
- LOC101299494
- LOC101293568
- LOC101314677 (uncharacterized LOC101314677)
- LOC101307667 (uncharacterized LOC101307667)
- LOC101302424
- LOC101304654
- LOC101298163
- LOC101297540
- LOC101303478
- LOC101301063
- LOC101298458
- LOC101298647
- LOC101310115
- LOC101302419
- LOC101312745
- LOC101308041
- LOC101304149
- LOC101307345
- LOC101296957
- LOC101314455
- LOC101310589
- LOC101293607
- LOC101311428
- LOC101308807
- LOC101295668
- LOC101305228
- LOC101313767
- LOC101294476
- LOC101307498
- LOC101312702
- LOC101298164 (annexin D2-like)
- LOC101311480
- LOC101311902
- LOC101308873
- LOC101314921 (uncharacterized LOC101314921)
- LOC101302627
- LOC101309945
- LOC101313184
- LOC101306155
- LOC101294634
- LOC101296411
- LOC101292411
- LOC101309874
- LOC101312847
- LOC101295453
- LOC101310061
- LOC101303061 (nascent polypeptide-associated complex subunit alpha-like protein 1)
- LOC101291804
- LOC101304249 (uncharacterized LOC101304249)
- LOC101307591
- LOC101301406
- LOC101294103
- LOC101299820 (E3 ubiquitin-protein ligase XBAT33)
- LOC101292885
- LOC101295350
- LOC101291662
- LOC101310885
- LOC101294460 (small acidic protein 1)
- LOC101292652
- LOC101309697
- LOC101314993
- LOC101299015 (uncharacterized LOC101299015)
- LOC101308320
- LOC101301921
- LOC101304395
- LOC101291825
- LOC101314402
- LOC101301810
- LOC101304789
- LOC101312327
- LOC101295524 (uncharacterized LOC101295524)
- LOC101314649
- LOC101294200
- LOC101299815 (pentatricopeptide repeat-containing protein At3g22150, chloroplastic)
- LOC101299003 (phospho-2-dehydro-3-deoxyheptonate aldolase 2, chloroplastic-like)
- LOC101314617
- LOC101311572
- LOC101301533
- LOC101313618
- LOC101306246
- LOC101296269
- LOC101312447
- LOC101302363
- LOC101302546
- LOC105352005
- LOC101294268
- LOC101292123 (patatin-like phospholipase domain-containing protein 2)
- LOC101315203
- LOC101292099
- LOC101306955
- LOC101296548
- LOC101308794 (vegetative cell wall protein gp1)
- LOC101302996
- LOC101313836
- LOC101291867
- LOC101313428
- LOC101307561
- LOC101301848
- LOC101295145
- LOC101309784
- LOC101294868 (protein CWC15 homolog)
- LOC101297313
- LOC101314580
- LOC101297875
- LOC101296340
- LOC101294216
- LOC101294278
- LOC101313349
- LOC101309885
- LOC101295097
- LOC101310738
- LOC101297662
- LOC101315014
- LOC101304890
- LOC105352858
- LOC101306152
- LOC101309558
- LOC101297746
- LOC101292558
- LOC101314898
- LOC101295925 (dnaJ homolog subfamily B member 13)
- LOC101313665
- LOC101291239
- LOC101299500 (transcription initiation factor TFIID subunit 9)
- LOC101300016
- LOC101315293
- LOC101293325
- LOC101309790
- LOC101313342
- LOC101296939
- LOC101306356
- LOC101297511
- LOC101300193
- LOC101294398
- LOC101307601
- LOC101311097
- LOC101300673
- LOC101301653 (glucose-induced degradation protein 8 homolog)
- LOC101297927
- LOC101291349
- LOC101300930
- LOC101299513 (probable sugar phosphate/phosphate translocator At2g25520)
- LOC101294540
- LOC101304205
- LOC101310153
- LOC101301324
- LOC101308250
- LOC101292204
- LOC101305754
- LOC101311378
- LOC101299737
- LOC101295639
- LOC101310017
- LOC101307703
- LOC101314365
- LOC101291566
- LOC101313937
- LOC101310404
- LOC101305829
- LOC101301303
- LOC101292617
- LOC101312263
- LOC101314394
- LOC101292195
- LOC101297094
- LOC101313590
- LOC101312376
- LOC101297344
- LOC101300935
- LOC101304279
- LOC101312037
- LOC101309952
- LOC101295932
- LOC101296367
- LOC101293855 (proteasome subunit alpha type-4)
- LOC101293893
- LOC101294030
- LOC101292388
- LOC101297811
- LOC101307486
- LOC101307030 (SNF1-related protein kinase catalytic subunit alpha KIN10)
- LOC101292616
- LOC101302279
- LOC101292606
- LOC101310216
- LOC101307717
- LOC101303329
- LOC101294077
- LOC101315450 (uncharacterized LOC101315450)
- LOC101301042
- LOC101301563 (NADH dehydrogenase [ubiquinone] 1 alpha subcomplex subunit 2)
- LOC101298710
- LOC101294405
- LOC101311814
- LOC101315452
- LOC101314469
- CGS
- LOC101301118 (protein BUD31 homolog 1)
- LOC101309537
- LOC101310869
- LOC101295945 (uncharacterized LOC101295945)
- LOC101303986
- LOC101307647
- LOC101300150
- LOC101307657 (protein ENHANCED DISEASE RESISTANCE 2-like)
- LOC101302045
- LOC101301274
- LOC101315106
- LOC101315050
- LOC101312518
- LOC101312223
- LOC101295432
- LOC101310606 (microtubule-associated protein RP/EB family member 1B)
- LOC101303270
- LOC101293021
- LOC101297186
- LOC101294465
- LOC101293255
- LOC101298327
- LOC101301327
- LOC101297561
- LOC101295707
- LOC101312501
- LOC101297110
- LOC101302091
- LOC101312461
- LOC101303751
- LOC101305214
- LOC101315094 (ubiquitin-60S ribosomal protein L40)
- LOC101300892
- LOC101296358
- LOC101307017
- LOC101300950
- LOC101311338
- LOC101313180
- LOC101311120 (probable ADP-ribosylation factor GTPase-activating protein AGD14)
- LOC101309607
- LOC101291467
- LOC101313154
- LOC101312734
- LOC101299648
- LOC101305386
- LOC101298631 (ADP-ribosylation factor 1)
- LOC101296981 (ubiquitin-like protein ATG12)
- LOC101303141
- LOC101301769 (SEC12-like protein 2)
- LOC101299728
- LOC101304384 (probable small nuclear ribonucleoprotein Sm D2)
- LOC101314664
- LOC101307792
- LOC101308587
- LOC101307821 (VAMP-like protein YKT61)
- LOC101314006
- LOC101296255
- LOC101314632
- LOC101298235
- LOC101308729
- LOC101309030
- LOC101293214
- LOC101294463
- LOC101302641
- LOC101307328
- LOC101311799 (protein TONNEAU 1a-like)
- LOC101292797
- LOC101306889
- LOC101300797
- LOC101300846
- LOC101291487
- LOC101308988
- LOC101305293
- LOC101310100
- LOC101292742
- LOC101304352
- LOC101302839
- LOC101313589
- LOC101297588
- LOC101298250
- LOC101301235
- LOC101308966
- LOC101291893
- LOC101302411
- LOC101295575
- LOC101314805
- LOC101295252
- LOC101292865
- LOC101310517
- LOC101313926
- LOC101310143
- LOC101301247
- LOC101305066
- LOC101308889
- LOC101307508 (probable prefoldin subunit 4)
- LOC101294590
- LOC101310597
- LOC101299973
- LOC101313923
- LOC101304376
- LOC101309465
- LOC101311700
- LOC101304880
- LOC101297787
- LOC101312096
- LOC101302254
- LOC101294147
- LOC101305458
- LOC101308604
- LOC101294397
- LOC101293960
- LOC101312875
- LOC101306502
- LOC101295764
- LOC101305655
- LOC101312360
- LOC101305071
- LOC101294867
- LOC101312337
- LOC101308579
- LOC101298124
- LOC101310737
- LOC101301472
- LOC101300588
- LOC101291182
- LOC101298036
- LOC101304413
- LOC101299995
- LOC105353322
- LOC101312351
- LOC101304469
- LOC101308939
- LOC101303100
- LOC101305666 (elongation factor 1-gamma-like)
- LOC101314729 (heterogeneous nuclear ribonucleoprotein 1-like)
- LOC101308892
- LOC101293758
- SK (glycogen synthase kinase-3 homolog MsK-1-like)
- LOC101299548
- LOC101297225
- LOC101302656 (ubiquitin-fold modifier-conjugating enzyme 1)
- LOC101314158
- LOC101311734
- LOC101302338
- LOC101312986
- LOC101314244
- LOC101296306 (transmembrane 9 superfamily member 12)
- LOC101313037
- LOC101312577
- LOC101304185
- LOC101313931
- LOC101314090
- LOC101298001
- LOC101312362
- LOC101305266
- LOC101295174
- LOC101307955
- LOC101292143
- LOC101307322
- LOC101312183
- LOC101306019
- LOC101291765 (starch synthase 1, chloroplastic/amyloplastic)
- LOC101315435
- LOC101315196
- LOC101303278
- LOC101296844
- LOC101292100
- LOC101310402
- LOC101292613 (serine/threonine protein phosphatase 2A regulatory subunit B''beta-like)
- LOC101306752
- LOC101296841
- LOC101314019
- LOC101301142
- LOC101291726
- LOC105352680
- LOC101303613
- LOC101304161
- LOC101307248 (tubulin-folding cofactor A)
- LOC101293642
- LOC101299413
- LOC101299172
- LOC101312117
- LOC101292367
- LOC101303238 (uncharacterized LOC101303238)
- LOC101297135
- LOC101297413
- LOC101306219
- LOC101296754
- LOC101312889
- LOC101303555
- LOC101297234
- LOC101314388
- LOC101304844
- LOC101307533
- LOC105350701
- LOC101303615
- LOC101305456
- LOC101312671 (ras-related protein Rab11D)
- LOC101307412
- LOC101301538
- LOC101297359 (uncharacterized LOC101297359)
- LOC101305715
- LOC101290722
- LOC101292313
- LOC101307805
- LOC101306392
- LOC101303403
- LOC101311027
- LOC101293970
- LOC101291328
- LOC101300322
- LOC101308531
- LOC101297087
- LOC101294866
- LOC101308002
- LOC101301440
- LOC101310831
- LOC101303384
- LOC101306000
- LOC101293279
- LOC101294382
- LOC101310933
- LOC101310035 (CBS domain-containing protein CBSX6)
- LOC101292159
- LOC101299215
- LOC101291620
- LOC101313531 (probable E3 ubiquitin-protein ligase XERICO)
- LOC101297872
- LOC101292825
- LOC101310957
- LOC101313977
- LOC101299801
- LOC101304357
- LOC101310053 (ubiquitin-conjugating enzyme E2 22)
- LOC101307472
- LOC101305861
- LOC101295413
- LOC101292864
- LOC101305913
- LOC101313370
- LOC101303532
- LOC101310868
- LOC101306024 (sorting nexin 2B)
- LOC101298019
- LOC101299810
- LOC101295742
- LOC101314823 (transmembrane protein 147)
- LOC101297732
- LOC101293038
- LOC101291580
- LOC101291160
- LOC101308538
- LOC101305799
- LOC101296568
- LOC101313550
- LOC101310792
- LOC101294215
- LOC101312282 (60S ribosomal protein L6-like)
- LOC101312091
- LOC101300939
- LOC101305152 (huntingtin-interacting protein K)
- LOC101313202
- LOC101314087
- LOC101295786
- LOC101314870
- LOC101299962
- LOC101297149 (uncharacterized LOC101297149)
- LOC101305211
- LOC101307410
- LOC101303866
- LOC101303398
- LOC101295942
- LOC101314192
- LOC101290879
- LOC101301585
- LOC101293190 (uncharacterized LOC101293190)
- LOC101312019
- LOC101299559
- LOC101300648
- LOC101292614
- LOC101311241
- LOC101315178
- LOC101294276
- LOC101314326
- LOC101308437
- LOC101307053
- LOC101295346
- LOC101297025 (chromosome-associated kinesin KIF4A)
- LOC101295834
- LOC101298669
- LOC101298584
- LOC101300742
- LOC101290808
- LOC101304690
- LOC101310078
- LOC101304616
- LOC101300692
- LOC101313605
- LOC101311216 (uncharacterized LOC101311216)
